Reaction: ATP + Enzyme-Glutathione-Spermidine complex <-> Enzyme-ATP-Glutathione-Spermidine complex (SABIO-RK)

Trypanosoma brucei: trypanothione synthase (EC 6.3.1.9), tryS (Q8IEX1). Source: Dissecting the catalytic mechanism of Trypanosoma brucei trypanothione synthetase by kinetic analysis and computational modeling (PMID 23814051).
  Enzyme-Glutathione-Spermidine complex + ATP => Enzyme-ATP-Glutathione-Spermidine complex